Organism: Homo sapiens

Receptors in cell-cell communication lists:
xxx: listed by Kirouac 2010

Ligand: matrix metalloproteinase 1 (MMP1)